MNXR135598: reaction in the MetaNetX namespace

Reaction: Thermocryptoxanthin-11 (MNXM1367296) = beta-cryptoxanthin (MNXM729605)
Not balanced or not checked.
Compounds:
- Thermocryptoxanthin-11 (MNXM1367296; seedM:cpd14677), C57H86O7, charge 0, SMILES CC1=C(/C=C/C(C)=C/C=C/C(C)=C/C=C/C=C(C)/C=C/C=C(C)/C=C/C2=C(C)C[C@@H](OC3O[C@H](COC(=O)CCCCCCCC(C)C)[C@@H](O)[C@H](O)[C@H]3O)CC2(C)C)C(C)(C)CCC1
- beta-cryptoxanthin (MNXM729605; chebi:10362), C40H56O, charge 0, SMILES CC1=C(/C=C/C(C)=C/C=C/C(C)=C/C=C/C=C(C)/C=C/C=C(C)/C=C/C2=C(C)C[C@@H](O)CC2(C)C)C(C)(C)CCC1

The same reaction in each source database:
- ModelSEED rxn07416: beta-Cryptoxanthin = Thermocryptoxanthin-11
